Data on one enzyme class from the literature (BRENDA)
Reaction: S-adenosyl-L-methionine + guanine1207 in 16S rRNA = S-adenosyl-L-homocysteine + N2-methylguanine1207 in 16S rRNA
Natural substrates and products in Escherichia coli: S-adenosyl-L-methionine + guanine1207 in 16S rRNA -> S-adenosyl-L-homocysteine + N2-methylguanine1207 in 16S rRNA (because the m2G1207 methyltransferase reacts with 30S particles but barely at all with 16S RNA, it seems likely that methylation of the guanine residue occurs after the 16S RNA has associated with some ribosomal proteins) [Tscherne 1999]; S-adenosyl-L-methionine + guanine1207 in 16S rRNA -> S-adenosyl-L-homocysteine + N2-methylguanine1207 in 16S rRNA (RsmD methyltransferase utilizes assembled ribosomal small subunit or its late assembly intermediates as a substrate. It is likely it uses the decoding cleft of the small subunit as the binding site. Nucleotide N2-methylguanine1207 is located in the helix 34 of the 16S rRNA. This functionally important helix is involved in the formation of the binding pocket for A-site bound tRNA and translocation. Despite location in the very functionally important region of the 30S subunit, N2-methylguanine1207 is not involved in the contact with tRNA. Methylation of G1207 may be necessary to freeze secondary structure in the functional conformation) [Sergiev 2007]; S-adenosyl-L-methionine + guanine1207 in 16S rRNA -> S-adenosyl-L-homocysteine + N2-methylguanine1207 in 16S rRNA [Sunita 2007]
Substrates and products in Escherichia coli: S-adenosyl-L-methionine + guanine1207 in 16S rRNA -> S-adenosyl-L-homocysteine + N2-methylguanine1207 in 16S rRNA (the enzyme reacts well with 30S subunits reconstituted from 16S RNA transcripts and 30S proteins but is almost inactive with the corresponding free RNA. Of the three naturally occurring N2-methylguanine residues, only N2-methylguanine1207 is formed. It is suggested that the optimal substrate may be a ribonucleoprotein particle less structured than a 30S ribosome but more so than free RNA. Localization of the site of methylation by hybridization-protection studies using deoxyoligomers that are complementary to the RNA sequence spanning each of the N2-methylguanine sites) [Tscherne 1999]; S-adenosyl-L-methionine + guanine1207 in 16S rRNA -> S-adenosyl-L-homocysteine + N2-methylguanine1207 in 16S rRNA [Sergiev 2007, Bujnicki 2002]
Metals and ions in Escherichia coli: Mg2+ (close to unit stoichiometry of methylation can be achieved at 0.9 mM Mg2+) [Tscherne 1999]
Inhibitors (-) in Escherichia coli: EDTA (2 mM, markedly reduces the level of methylation) [Tscherne 1999]; Mg2+ (6 mM, markedly reduces the level of methylation) [Tscherne 1999]
Subunits in Escherichia coli: monomer (1 * 37600, calculated from sequence) [Tscherne 1999]; dimer (based on a comprehensive bioinformatic analysis of m2G methyltransferases it is inferred that the prokaryotic RsmC and RsmD methyltransferases are pseudodimers. The C-terminal catalytic domain is closely related to the structurally characterized Mj0882 protein, while the N-terminal domain lacks the cofactor-binding and catalytic side-chains) [Bujnicki 2002]
Molecular weight in Escherichia coli: 37000 Da (gel filtration) [Tscherne 1999]; 37600 Da (1 * 37600, calculated from sequence) [Tscherne 1999]
pH optimum in Escherichia coli: 7.5 (assay at) [Tscherne 1999]
Temperature optimum in Escherichia coli: 37 °C (assay at) [Tscherne 1999]
Crystal structure in Escherichia coli: hanging drop vapor diffusion method, crystal structure of RsmC refined to 2.1 A resolution, reveals two homologous domains tandemly duplicated within a single polypeptide. Characterization of the function of the individual domains and identification of key residues involved in binding of rRNA and S-adenosyl-L-methionine, and in catalysis. It is discovered that one of the domains is important for the folding of the other. RsmC can be regarded as a model system for functional streamlining of domains accompanied by the development of dependencies concerning folding and stability [Sunita 2007]
Cloning in Escherichia coli: the rsmC gene, cloned into pCA24N vector with a noncleavable N-terminal His6 tag [Sunita 2007]
Purification in Escherichia coli: purification and refolding of C-RsmC from inclusion bodies [Sunita 2007]

Enzyme: EC 2.1.1.172: 16S rRNA (guanine1207-N2)-methyltransferase.
Class: Transferases > Transferring one-carbon groups > Methyltransferases
Synonyms: 16 S RNA m2G1207 methyltransferase, 16S rRNA:(guanine-N2) methyltransferase, 16S rRNA:m2G1207 MTase, 16S rRNA:m2G966 MTase, ribosomal RNA small subunit methyltransferase C, RNA:(guanine-N2) methyltransferase RsmC, RsmC, yjjT
Protein in Escherichia coli: rsmC (P39406) [Bujnicki 2000, Tscherne 1999, Sergiev 2007, Bujnicki 2002, Sunita 2007]
Names used in Escherichia coli: 16S rRNA:(guanine-N2) methyltransferase [Bujnicki 2000]; 16S rRNA:m2G1207 MTase [Bujnicki 2000]; 16S rRNA:m2G966 MTase [Bujnicki 2000]; RsmC [Bujnicki 2000, Tscherne 1999, Sergiev 2007, Sunita 2007]; yjjT [Bujnicki 2000, Tscherne 1999, Sergiev 2007]; 16 S RNA m2G1207 methyltransferase [Tscherne 1999]; ribosomal RNA small subunit methyltransferase C [Tscherne 1999]; RNA:(guanine-N2) methyltransferase RsmC [Bujnicki 2002]

References:
[Bujnicki 2000] Bujnicki, J.M. Phylogenomic analysis of 16S rRNA:(guanine-N2) methyltransferases suggests new family members and reveals highly conserved motifs and a domain structure similar to other nucleic acid amino-methyltransferases (2000), FASEB J., 14, 2365-2368.
[Tscherne 1999] Tscherne, J.S.; Nurse, K.; Popienick, P.; Ofengand, J. Purification, cloning, and characterization of the 16S RNA m2G1207 methyltransferase from Escherichia coli (1999), J. Biol. Chem., 274, 924-929.
[Sergiev 2007] Sergiev, P.V.; Bogdanov, A.A.; Dontsova, O.A. Ribosomal RNA guanine-(N2)-methyltransferases and their targets (2007), Nucleic Acids Res., 35, 2295-2301.
[Bujnicki 2002] Bujnicki, J.M. Rychlewski. L.: RNA:(guanine-N2) methyltransferases RsmC/RsmD and their homologs revisited--bioinformatic analysis and prediction of the active site based on the uncharacterized Mj0882 protein structure (2002), BMC Bioinformatics, 3, 10.
[Sunita 2007] Sunita, S.; Purta, E.; Durawa, M.; Tkaczuk, K.L.; Swaathi, J.; Bujnicki, J.M.; Sivaraman, J. Functional specialization of domains tandemly duplicated within 16S rRNA methyltransferase RsmC (2007), Nucleic Acids Res., 35, 4264-4274.